Signal path diagram
The Analgesic Effect of NLRP3 Inflammasome in the Relief of Inflammatory Pain by Electroacupuncture: A Systematic Review and Meta-Analysis of Animal Studies. Ruisi Su, et al. J Pain Res. 2025;18(NA). PMC12399899, F6

Signal path diagram. The precise activation steps of the NLRP3 inflammasome and inflammatory response are as follows: RIP3 promotes apoptosis to produce DAMPs, PAMPs, and ATP, participates in oxidative pathways in proinflammatory cells, induces NF-κB activation and translocation into the nucleus, leading to the synthesis of NLRP3, IL-1β precursor, and IL-18 precursor. NLRP3 oligomerizes with ASC in the cytoplasm. NLRP3 inflammasome activates and clears caspase-1 precursor to form caspase-1, which produces active IL-1β, IL-18 and GSDMD to initiate pyroptosis and promote inflammatory response. EA can act on CB2R to promote the phosphorylation of AMPK in the spinal cord, activate AMPK pathway, increase the level of antioxidant signaling molecules, inhibit the formation of oxidative products, thereby inhibiting the activation of NF-κB and reducing the formation of NLRP3 inflammasome and subsequent inflammatory response. EA can inhibit the expression of RIP3 to regulate cell apoptosis and reduce ROS production. In addition, EA can directly regulate the level of eATP and reverse the increase in the expression of its receptor (P2X7)

Candidate Homo sapiens genes, from OCR of the figure and alias matching: ATP8A2, RIPK3, MPRIP, PRKAA1, PRKAA2, PRKAB1, PRKAB2, PRKAG1, PRKAG2, PRKAG3, NLRP3, STS, PYCARD, GSDMD, NFKB1, P2RX4, IL18, IL1A, IL1B
